EC 2.1.1.362: [histone H4]-N-methyl-L-lysine(20) N-methyltransferase

Class: Transferases (EC 2.-.-.-) > Transferring one-carbon groups (EC 2.1.-.-) > Methyltransferases (EC 2.1.1.-)
Reaction catalysed:
- N(6)-methyl-L-lysyl(20)-[histone H4] + S-adenosyl-L-methionine = N(6),N(6)-dimethyl-L-lysyl(20)-[histone H4] + S-adenosyl-L-homocysteine + H(+)
Rhea reactions: N(6)-methyl-L-lysyl(20)-[histone H4] + S-adenosyl-L-methionine = N(6),N(6)-dimethyl-L-lysyl(20)-[histone H4] + S-adenosyl-L-homocysteine + H(+) (RHEA:60348)
Comments:
- This entry describes a group of enzymes that catalyze a single methylation of monomethylated lysine(20) of histone H4 (H4K20m1, generated by EC 2.1.1.361), forming the dimethylated form.
- This modification is broadly distributed across the genome and is likely important for general chromatin-mediated processes.
- The double-methylated form of lysine(20) in histone H4 is the most abundant methylation state of this residue and is found on ~80% of all histone H4 molecules.
- Full activity of the enzyme requires that the lysine at position 9 of histone H3 is trimethylated.

Swiss-Prot proteins (18 in 9 organisms):
- Bos taurus (Bovine): KMT5B (Q29RP8)
- Caenorhabditis briggsae: set-4 (A8WTV9)
- Caenorhabditis elegans: set-4 (Q09265)
- Danio rerio (Zebrafish) (Brachydanio rerio): kmt5b (Q5U3H2), prdm9 (Q6P2A1)
- Drosophila melanogaster (Fruit fly): Hmt4-20 (Q9W5E0)
- Homo sapiens (Human): KMT5B (Q4FZB7), KMT5C (Q86Y97), PRDM9 (Q9NQV7)
- Mus musculus (Mouse): Kmt5b (Q3U8K7), Kmt5c (Q6Q783), Prdm9 (Q96EQ9)
- Rattus norvegicus (Rat): Kmt5b (P0C2N5), Kmt5c (P0C2N6), Prdm9 (P0C6Y7)
- Xenopus laevis (African clawed frog): kmt5c (A0JMZ4), kmt5b-a (Q6GP17), kmt5b-b (Q5RJX8)
